PSRC1 (Homo sapiens): relations recorded in Comparative Toxicogenomics Database
Pathway Commons computed the links between genes from records about chemicals. Many just mean that two genes share a chemical or a treatment in the cited papers.

PSRC1 has its state changed by AQP7 [PMID 11972053, 32406909]; AQP9 [PMID 11972053, 19341753, 32406909]; AS3MT [PMID 28537708, 32406909]; CTSL [PMID 23968587, 32406909]; GSTO1 [PMID 16930657, 32406909]; PNP [PMID 12928150, 19248796, 32406909]; SLCO1B1 [PMID 16479312, 32406909].
PSRC1 is affected by (-)-epigallocatechin 3-gallate [PMID 22079256]; 17beta-estradiol [PMID 19167446, 31614463, 32145629]; 2,3,7,8-tetrachlorodibenzodioxine [PMID 20106945]; 2-methylcholine [PMID 21179406]; 5-fluorouracil [PMID 17374387]; CGP 52608 [PMID 28238834]; Copper [PMID 20971185]; Enterolactone [PMID 19167446]; FR900359 [PMID 37730182]; N-Nitrosopyrrolidine [PMID 32234424]; Resveratrol [PMID 19167446, 23557933]; S-(1,2-dichlorovinyl)-L-cysteine [PMID 35811015]; aflatoxin B1 [PMID 20106945]; arsenite(3-) [PMID 32406909]; azathioprine [PMID 22623647]; benzene [PMID 15929907]; benzo[a]pyrene [PMID 20106945, 21632981, 22316170, 26238291, 27901495]; benzo[a]pyrene diol epoxide I [PMID 19150397, 20018196, 20382639, 26238291]; bis(2-chloroethyl) sulfide [PMID 25102026]; bisphenol A [PMID 29097150, 29275510, 30903817, 34947998]; butan-1-ol [PMID 29432896]; cadmium atom [PMID 24376830]; caffeine [PMID 35688186]; calcitriol [PMID 21592394]; cisplatin [PMID 27594783].
PSRC1 is affected by cobalt dichloride [PMID 19376846]; copper(II) oxide [PMID 22077320]; copper(II) sulfate [PMID 19549813]; coumestrol [PMID 19167446]; cyclosporin A [PMID 20106945, 21632981, 25562108]; cytarabine [PMID 17374387]; diallyl trisulfide [PMID 34995734]; disodium selenite [PMID 18175754]; formaldehyde [PMID 23649840]; hydrogen peroxide [PMID 20044591]; hydroquinone [PMID 23416264]; hydroxyurea [PMID 17374387]; leflunomide [PMID 28988120]; lipopolysaccharide [PMID 35811015]; methyl methanesulfonate [PMID 23649840]; palbociclib [PMID 22869556]; paracetamol [PMID 22230336, 29067470, 33387578]; paraquat [PMID 35182771]; perfluorohexanesulfonic acid [PMID 25812627, 37995155]; perfluorooctane-1-sulfonic acid [PMID 25812627]; perfluorooctanoic acid [PMID 25812627, 36326898]; potassium chromate [PMID 22079256]; propanal [PMID 26079696]; quercetin [PMID 21632981, 30152185]; rotenone [PMID 33512557].
PSRC1 is affected by sodium arsenite [PMID 29301061, 34032870, 37682722]; sunitinib [PMID 31533062]; tert-butyl hydroperoxide [PMID 15336504]; testosterone [PMID 21592394]; tunicamycin [PMID 22378314]; urethane [PMID 28818685]; valproic acid [PMID 25979313]; zoledronic acid [PMID 20977926, 24714768].
PSRC1 is in a complex with G3BP1; RORA.